Pathway: proteasomal Pup-dependent pathway
Organism: Salinispora arenicola (strain CNS-205)

Class: Protein degradation

Member: Proteasome-associated ATPase, gene arc (Sare_2358), UniProt A8M2A0
  Function: ATPase which is responsible for recognizing, binding, unfolding and translocation of pupylated proteins into the bacterial 20S proteasome core particle. May be essential for opening the gate of the 20S proteasome via an interaction with its C-terminus, thereby allowing substrate entry and access to the site of proteolysis. Thus, the C-termini of the proteasomal ATPase may function like a 'key in a lock' to induce gate opening and therefore regulate proteolysis.
  Evidence for the pathway: by sequence model
Member: Pup--protein ligase, gene pafA (Sare_2364), UniProt A8M2A6, EC 6.3.1.19
  ATP + [prokaryotic ubiquitin-like protein]-L-glutamate + [protein]-L-lysine = ADP + phosphate + N(6)-([prokaryotic ubiquitin-like protein]-gamma-L-glutamyl)-[protein]-L-lysine.
  Function: Catalyzes the covalent attachment of the prokaryotic ubiquitin-like protein modifier Pup to the proteasomal substrate proteins, thereby targeting them for proteasomal degradation. This tagging system is termed pupylation. The ligation reaction involves the side-chain carboxylate of the C-terminal glutamate of Pup and the side-chain amino group of a substrate lysine.
  Evidence for the pathway: by sequence model
Member: Proteasome subunit alpha, gene prcA (Sare_2362), UniProt A8M2A4
  Regulation: The formation of the proteasomal ATPase ARC-20S proteasome complex, likely via the docking of the C-termini of ARC into the intersubunit pockets in the alpha-rings, may trigger opening of the gate for substrate entry. Interconversion between the open-gate and close-gate conformations leads to a dynamic regulation of the 20S proteasome proteolysis activity.
  Location: Cytoplasm
  Function: Component of the proteasome core, a large protease complex with broad specificity involved in protein degradation.
  Evidence for the pathway: by sequence model
Member: Proteasome subunit beta, gene prcB (Sare_2361), UniProt A8M2A3, EC 3.4.25.1
  Cleavage of peptide bonds with very broad specificity.
  Regulation: The formation of the proteasomal ATPase ARC-20S proteasome complex, likely via the docking of the C-termini of ARC into the intersubunit pockets in the alpha-rings, may trigger opening of the gate for substrate entry. Interconversion between the open-gate and close-gate conformations leads to a dynamic regulation of the 20S proteasome proteolysis activity.
  Location: Cytoplasm
  Evidence for the pathway: by sequence model
Member: Prokaryotic ubiquitin-like protein Pup, gene pup (Sare_2360), UniProt A8M2A2
  Function: Protein modifier that is covalently attached to lysine residues of substrate proteins, thereby targeting them for proteasomal degradation. The tagging system is termed pupylation.
  Evidence for the pathway: by sequence model
